A compound

Properties
- Formula: C5H11NO2S(CH2)n

Reactions
- this compound + 2 [Reduced NADPH---hemoprotein reductase] + 2 Oxygen <=> omega-(Methylthio)-(E)-alkanal oxime + 2 [Oxidized NADPH---hemoprotein reductase] + CO2 + 3 H2O (R11646, EC 1.14.14.42)
- this compound + [Reduced NADPH---hemoprotein reductase] + Oxygen <=> L-N-Hydroxypolyhomomethionine + [Oxidized NADPH---hemoprotein reductase] + H2O (R11647, EC 1.14.14.42)

Name of this compound: L-Polyhomomethionine
KEGG compound C21534

Comment
- Generic compound in reaction hierarchy

Cross-references
- PubChem: 336445172
